Yilmaz2016 - Genome scale metabolic model - Caenorhabditis elegans (iCEL1273) (BioModels MODEL1604210000): Ubiquinone and other terpenoid-quinone biosynthesis
Organism: Caenorhabditis elegans
19 reactions and 14 genes.

reaction | equation | compartment | EC | gene rule | PMID
L-tyrosine:2-oxoglutarate aminotransferase | 2-Oxoglutarate + L-Tyrosine <=> 3-(4-Hydroxyphenyl)pyruvate + L-Glutamate | mitochondria | - | got-2.1 or got-2.2 | -
4-hydroxyphenyllactate:NAD+ oxidoreductase | 3-(4-Hydroxyphenyl)pyruvate + H+ + Nicotinamide adenine dinucleotide - reduced <=> 3-(4-Hydroxyphenyl)lactate + Nicotinamide adenine dinucleotide | mitochondria | - | unknown gene | -
3-(4-hydroxyphenyl)lactate hydro-lyase (4-coumarate-forming) | 3-(4-Hydroxyphenyl)lactate => trans-4-Hydroxycinnamate + H2O | mitochondria | - | unknown gene | -
4-Coumarate:CoA ligase (AMP-forming) | trans-4-Hydroxycinnamate + ATP + Coenzyme A => 4-Coumaroyl-CoA + AMP + Diphosphate | mitochondria | - | acs-6 | -
4-hydroxybenzoyl-CoA formation | Coenzyme A + 4-Coumaroyl-CoA + H2O + Nicotinamide adenine dinucleotide => 4-hydroxybenoyl-CoA + Acetyl-CoA + H+ + Nicotinamide adenine dinucleotide - reduced | mitochondria | - | unknown gene | -
4-Hydroxybenzoyl-CoA hydrolase | 4-hydroxybenoyl-CoA + H2O => 4-Hydroxybenzoate + Coenzyme A + H+ | mitochondria | - | unknown gene | -
nonaprenyl-4-hydroxybenzoate transferase | 4-Hydroxybenzoate + all-trans-Nonaprenyl diphosphate => 3-Nonaprenyl-4-hydroxybenzoate + Diphosphate | mitochondria | - | coq-2 | -
Hydroxylation of 3-Decaprenyl-4-hydroxybenzoate (NAD) | 3-Nonaprenyl-4-hydroxybenzoate + H+ + Nicotinamide adenine dinucleotide - reduced + O2 => 3-nonaprenyl-4,5-dihydroxybenzoate + H2O + Nicotinamide adenine dinucleotide | mitochondria | - | unknown gene | -
dihydroxydecaprenylbenzoate methyltransferase | 3-nonaprenyl-4,5-dihydroxybenzoate + S-Adenosyl-L-methionine => 3-nonaprenyl-4-hydroxy-5-methoxybenzoate + S-Adenosyl-L-homocysteine + H+ | mitochondria | - | coq-3 | -
3-Decaprenyl-4-hydroxy-5-methoxybenzoate  decarboxylation | 3-nonaprenyl-4-hydroxy-5-methoxybenzoate + H+ => 2-nonaprenyl-6-methoxyphenol + CO2 | mitochondria | - | unknown gene | -
Ubiquinone biosynthesis monooxgenase COQ6 | 2-nonaprenyl-6-methoxyphenol + O2 => 2-nonaprenyl-6-methoxy-1,4-benzoquinone + H2O | mitochondria | - | coq-6 | -
Ubiquinone biosynthesis methyltransferase COQ5 | 2-nonaprenyl-6-methoxy-1,4-benzoquinone + S-Adenosyl-L-methionine => 2-nonaprenyl-3-methyl-6-methoxy-1,4-benzoquinone + S-Adenosyl-L-homocysteine + H+ | mitochondria | - | coq-5 | -
Ubiquinone biosynthesis COQ7 | 2-nonaprenyl-3-methyl-6-methoxy-1,4-benzoquinone + H+ + Nicotinamide adenine dinucleotide phosphate - reduced + O2 => 2-Decaprenyl-3-methyl-5-hydroxy-6-methoxy-1,4-benzoquinone + H2O + Nicotinamide adenine dinucleotide phosphate | mitochondria | - | clk-1 | -
methyltransferase COQ3 | 2-Decaprenyl-3-methyl-5-hydroxy-6-methoxy-1,4-benzoquinone + S-Adenosyl-L-methionine => S-Adenosyl-L-homocysteine + H+ + Ubiquinone-9 | mitochondria | - | coq-3 | -
Hydroxylation of 3-Decaprenyl-4-hydroxybenzoate (NADP) | 3-Nonaprenyl-4-hydroxybenzoate + H+ + Nicotinamide adenine dinucleotide phosphate - reduced + O2 => 3-nonaprenyl-4,5-dihydroxybenzoate + H2O + Nicotinamide adenine dinucleotide phosphate | mitochondria | - | unknown gene | -
L-tyrosine:2-oxoglutarate aminotransferase | 2-Oxoglutarate + L-Tyrosine <=> 3-(4-Hydroxyphenyl)pyruvate + L-Glutamate | cytosol | - | (got-1.1 or got-1.2 or got-1.3) or tatn-1 | -
4-Hydroxyphenylpyruvate:oxygen oxidoreductase (hydroxylating,decarboxylating) | 3-(4-Hydroxyphenyl)pyruvate + O2 => CO2 + Homogentisate | cytosol | - | C31H2.4 or hpd-1 | -
rhodoquinone-9 biosynthesis | Ubiquinone-9 + Ammonium + H2O + 3 Nicotinamide adenine dinucleotide => Rhodoquinone-9 + CO2 + 3 Nicotinamide adenine dinucleotide - reduced + 4 H+ | mitochondria | - | unknown gene | -
Boundary reactions, mitochondria, leaves the system: Ubiquinone.

Genes: got-2.1, got-2.2, got-1.1, got-1.2, got-1.3, tatn-1, C31H2.4, hpd-1, coq-2, coq-3, coq-6, coq-5, clk-1, acs-6